fadD29 (4-hydroxyphenylalkanoate adenylyltransferase, P95141), Mycobacterium tuberculosis H37Rv

Lipid metabolism enzyme curated in SwissLipids (SLP:000000986). Curated reactions: 1.

- H+ + dodecanoate + ATP => dodecanoyl-AMP + diphosphate [RHEA:43713]